RHEA:69707: beta-D-galactosyl-(1<->1')-N-hexadecanoylsphinganine + H2O = beta-D-galactose + N-hexadecanoylsphinganine

Participants:
- beta-D-galactosyl-(1<->1')-N-hexadecanoylsphinganine [β-D-galactosyl-(1↔1')-N-hexadecanoylsphinganine]: CHEBI:84783; formula C40H79NO8, charge 0; SMILES CCCCCCCCCCCCCCCC(=O)N[C@@H](CO[C@@H]1O[C@H](CO)[C@H](O)[C@H](O)[C@H]1O)[C@H](O)CCCCCCCCCCCCCCC
- H2O [water]: CHEBI:15377; formula H2O, charge 0; SMILES O
- beta-D-galactose [β-D-galactose]: CHEBI:27667; formula C6H12O6, charge 0; SMILES OC[C@H]1O[C@@H](O)[C@H](O)[C@@H](O)[C@H]1O
- N-hexadecanoylsphinganine: CHEBI:67042; formula C34H69NO3, charge 0; SMILES CCCCCCCCCCCCCCCC(=O)N[C@@H](CO)[C@H](O)CCCCCCCCCCCCCCC
Reaction SMILES (left to right): CCCCCCCCCCCCCCCC(=O)N[C@@H](CO[C@@H]1O[C@H](CO)[C@H](O)[C@H](O)[C@H]1O)[C@H](O)CCCCCCCCCCCCCCC.[H]O[H]>>OC[C@H]1O[C@@H](O)[C@H](O)[C@@H](O)[C@H]1O.CCCCCCCCCCCCCCCC(=O)N[C@@H](CO)[C@H](O)CCCCCCCCCCCCCCC
Status: approved, chemically balanced.
Comment: Published in: "The configurations at the anomeric carbon of the reaction products of some digestive carbohydrases." Semenza, G., Curtius, H.-C., Raunhardt, O. & Muller, M. (1969) Carbohydr. Res.10, 417-428.

Enzymes curated in Swiss-Prot (4 proteins, 4 organisms):
- Rattus norvegicus (Rat): Lct, Lactase/phlorizin hydrolase (Q02401; physiological direction left-to-right; experimental; PMID:4752949)
- Homo sapiens (Human): LCT, Lactase/phlorizin hydrolase (P09848; physiological direction left-to-right; by similarity)
- Oryctolagus cuniculus (Rabbit): LCT, Lactase/phlorizin hydrolase (P09849; physiological direction left-to-right; by similarity)
- Ovis aries (Sheep): LCT, Lactase/phlorizin hydrolase (W5PLZ6; physiological direction left-to-right; by similarity)

Literature: PMID:11106409, PMID:4752949
